Krt12 (MGI:MGI:96687)
Organism: Mus musculus
Type: Gene Ontology causal activity model

Annotated activities:
- Krt12 acts causally upstream of or within epithelium development [mutant phenotype: PMID 8977471]
- Krt12 acts causally upstream of or within cornea development in camera-type eye [mutant phenotype: PMID 8977471]